Plane facts of PCP in the CNS
The plane facts of PCP in the CNS. Lisa V. Goodrich. Neuron. ;60(1):9-16. PMC2833340, Figure 1

Two major PCP pathways have been defined: The Fat pathway (red) and the Core PCP pathway (blue). Fat signaling has global effects, possibly due to the production of additional signaling molecules such as the hypothetical Factor “X.” In vertebrates, Fat binds to two cytoskeletal regulators: Homer and Ena/Vasp, suggesting autonomous effects at the level of the cytoskeleton. Fat/Ds interactions are modulated by Fjx, which either acts as a secreted protein or in the Golgi to modify their extracellular domains. Interactions among the core PCP genes result in the asymmetric distribution of Vang and Pk to one side of the cell and Fz and Dvl to the other. Celsr is present on both sides. Protein localization is also influenced by cell-cell interactions, although it is not clear whether this involves direct binding. The apical-basal axis (green) is determined by mutually inhibitory interactions between the Par complex and the Scribble (Scrb) complex. Scribble can bind to Vang in vertebrates, where it is also required for PCP. One component of the Par complex, aPKC, has been shown to function downstream of a Wnt signaling pathway (purple). Although Wnts do not regulate polarity in Drosophila, non-canonical Wnt signaling is required for hair cell orientation and axon guidance. Vertebrate protein names are provided wherever possible. Proteins with only hypothetical roles in the pathways are shown in gray; unclear interactions are indicated with question marks. For example, a vertebrate homolog of Diego (Dgo) has not yet been investigated, nor is it clear whether Scrb and aPKC affect PCP signaling in the context of the Scrb and Par complexes respectively. The Hippo branch of the Fat pathway is not shown as there is as yet no evidence for a role in planar polarity. aPKC, atypical Protein Kinase C; Atr, Atrophin; Dlg, discs large; Ds, Dachsous; Dvl, Dishevelled orthologs; Fjx, Four-jointed ortholog 1; Fz, Frizzled orthologs; Lgl, lethal-giant larvae; Pk, Prickle ortholog; Scrb, Scribble ortholog; Vang, Van Gogh ortholog.

Text mining of the figure suggests these Homo sapiens genes: PTK7, VASP, ATR, CDC42, ROR2, CTHRC1
